SLC30A4
Organism: Homo sapiens
Identifier: O14863
Protein name: Probable proton-coupled zinc antiporter SLC30A4

Regulation collected from pathway and interaction resources:
E2F4 (Transcription factor E2F4) regulates transcription of SLC30A4 [HTRIdb; PMID 17531812]
FOXP3 (Forkhead box protein P3) regulates transcription of SLC30A4 [HTRIdb; PMID 20554955]
Binding partners, no direction known: SLC30A3 [HINT, IntAct; PMID 25657003, 26728129]

Intercellular roles and location: intracellular, receptor, transmembrane